Glutathione
Oryctolagus cuniculus, Comparative Toxicogenomics Database, MeSH D005978

Interactions in context:
- Glutathione inhibits the reaction [Glutathione Disulfide results in increased activity of AKR1B10 protein] (PMID 23261715)
- Adenosine Diphosphate inhibits the reaction [[GAPDH protein co-treated with NAD co-treated with Glyceraldehyde 3-Phosphate co-treated with Glutathione] results in increased reduction of sodium arsenite analog] (PMID 15788719)
- Adenosine Triphosphate inhibits the reaction [[GAPDH protein co-treated with NAD co-treated with Glyceraldehyde 3-Phosphate co-treated with Glutathione] results in increased reduction of sodium arsenite analog] (PMID 15788719)
- [GAPDH protein co-treated with acetyl phosphate co-treated with NAD co-treated with Glutathione] results in increased reduction of sodium arsenate analog (PMID 19474219)
- [GAPDH protein co-treated with Glutathione] results in increased chemical synthesis of arsenic acid analog (PMID 19478237)
- [GAPDH protein co-treated with Glutathione] results in increased reduction of sodium arsenate analog (PMID 19478237)
- [[GAPDH protein co-treated with Glutathione] results in increased reduction of sodium arsenate analog] which results in increased chemical synthesis of arsenite (PMID 19478237)
- [GAPDH protein co-treated with NAD co-treated with Glyceraldehyde 3-Phosphate co-treated with Glutathione] results in increased reduction of sodium arsenite analog (PMID 15788719)
- heptelidic acid inhibits the reaction [[GAPDH protein co-treated with acetyl phosphate co-treated with NAD co-treated with Glutathione] results in increased reduction of sodium arsenate analog] (PMID 19474219)
- heptelidic acid inhibits the reaction [[GAPDH protein co-treated with NAD co-treated with Glyceraldehyde 3-Phosphate co-treated with Glutathione] results in increased reduction of sodium arsenite analog] (PMID 15788719)
- NAD analog inhibits the reaction [[GAPDH protein co-treated with NAD co-treated with Glyceraldehyde 3-Phosphate co-treated with Glutathione] results in increased reduction of sodium arsenite analog] (PMID 15788719)
- NADP inhibits the reaction [[GAPDH protein co-treated with NAD co-treated with Glyceraldehyde 3-Phosphate co-treated with Glutathione] results in increased reduction of sodium arsenite analog] (PMID 15788719)
- Glutathione affects the reaction [[PYGM protein results in increased reduction of arsenic acid] which results in increased chemical synthesis of arsenite] (PMID 17693424)
- Glutathione promotes the reaction [PYGM protein modified form results in increased reduction of arsenic acid] (PMID 17693425)

Effects on cell and tissue processes:
- Glutathione inhibits the reaction [[Quercetin affects the activity of GAPDH protein] which results in increased acylphosphatase activity] (PMID 17559999)
- [iopromide results in increased detection of oxidative stress] which results in decreased abundance of Glutathione, in Blood (PMID 36565226)
- [iopromide results in increased detection of oxidative stress] which results in decreased abundance of Glutathione, in Kidney (PMID 36565226)
- Lycopene inhibits the reaction [[iopromide results in increased detection of oxidative stress] which results in decreased abundance of Glutathione], in Blood (PMID 36565226)
- Lycopene inhibits the reaction [[iopromide results in increased detection of oxidative stress] which results in decreased abundance of Glutathione], in Kidney (PMID 36565226)
- Resveratrol inhibits the reaction [[iopromide results in increased detection of oxidative stress] which results in decreased abundance of Glutathione], in Blood (PMID 36565226)
- Resveratrol inhibits the reaction [[iopromide results in increased detection of oxidative stress] which results in decreased abundance of Glutathione], in Kidney (PMID 36565226)
- [Alloxan affects glutathione metabolic process] which results in decreased abundance of Glutathione, in Pancreas (PMID 19778221)
- [Alloxan affects glutathione metabolic process] which results in decreased abundance of Glutathione, in Kidney (PMID 19778221)
- [Alloxan affects glutathione metabolic process] which results in increased abundance of Glutathione, in Testis (PMID 19778221)
